SDHB (Homo sapiens): relations recorded in INOH
Pathway Commons derived these pairs by rule from the database's reactions. Any PMIDs belong to those reactions, and may not test the pair. Where INOH names a whole class, such as kinases, every member is listed, tested or not.

SDHB is in a complex with SDHA [PMID 11803021, 14681455, 30030361]; SDHC [PMID 11803021, 14681455, 30030361]; SDHD [PMID 11803021, 14681455, 30030361].